Pathway: tetrahydrofolate interconversion
Organism: Staphylococcus aureus (strain JH9)

Class: One-carbon metabolism

Member: Formate--tetrahydrofolate ligase, gene fhs (SaurJH9_1787), UniProt A5ITQ4, EC 6.3.4.3
  (6S)-5,6,7,8-tetrahydrofolate + formate + ATP = (6R)-10-formyltetrahydrofolate + ADP + phosphate [RHEA:20221]
  Evidence for the pathway: by sequence model
Member: Bifunctional protein FolD, gene folD (SaurJH9_1123), UniProt A5IRV0, EC 1.5.1.5, 3.5.4.9
  (6R)-5,10-methylene-5,6,7,8-tetrahydrofolate + NADP(+) = (6R)-5,10-methenyltetrahydrofolate + NADPH [RHEA:22812]
  (6R)-5,10-methenyltetrahydrofolate + H2O = (6R)-10-formyltetrahydrofolate + H(+) [RHEA:23700]
  Function: Catalyzes the oxidation of 5,10-methylenetetrahydrofolate to 5,10-methenyltetrahydrofolate and then the hydrolysis of 5,10-methenyltetrahydrofolate to 10-formyltetrahydrofolate.
  Evidence for the pathway: by sequence model
Member: Serine hydroxymethyltransferase, gene glyA (SaurJH9_2149), UniProt A5IUQ8, EC 2.1.2.1
  (6R)-5,10-methylene-5,6,7,8-tetrahydrofolate + glycine + H2O = (6S)-5,6,7,8-tetrahydrofolate + L-serine [RHEA:15481]
  Cofactors: pyridoxal 5'-phosphate
  Location: Cytoplasm
  Function: Catalyzes the reversible interconversion of serine and glycine with tetrahydrofolate (THF) serving as the one-carbon carrier. This reaction serves as the major source of one-carbon groups required for the biosynthesis of purines, thymidylate, methionine, and other important biomolecules. Also exhibits THF-independent aldolase activity toward beta-hydroxyamino acids, producing glycine and aldehydes, via a retro-aldol mechanism.
  Evidence for the pathway: by sequence model
